Pathway figure: The mechanism of chondrocyte integration of cues provided by ECM stiffness and TGFB
Paper: ECM stiffness primes the TGFβ pathway to promote chondrocyte differentiation. Jessica L. Allen, et al. Mol Biol Cell. 2012 Sep 15;23(18):3731-3742. PMC3442419, F7
Text mining of the figure suggests these Homo sapiens genes: AIMP2, TGFB1, TGFB2, TGFB3, CRK, MAPK14, MAPK1, GRAP2, AHSA1, POLDIP2, MAPK11, MAPK12, MAPK13, SMAD3, COL2A1, ACTA1, ACTA2, ACTB, ACTC1, ACTG1, ACTG2, ROCK1, ROCK2, EDC4

Caption: Schematic of the mechanism of chondrocyte integration of cues provided by ECM stiffness and TGFβ. 1) Chondrocyte differentiation is specifically induced on 0.5-MPa substrates. 2) This response is mediated through the ROCK pathway. 3) Autocrine TGFβ1 expression is required for chondroinduction, the expression of which is inhibited on stiffer substrates through a ROCK-dependent mechanism. 4) Whereas Smad3 phosphorylation and nuclear localization are increased on 0.5-MPa substrates, softer substrates that express autocrine TGFβ fail to activate this downstream effector. 5) Exogenously added TGFβ elicits a synergistic response in combination with 0.5-MPa substrates. 6) This synergistic interaction acts through a p38-MAPK–dependent mechanism, possibly through TGFβ activation of TAK1.
